RCN1 (reticulocalbin 1, EF-hand calcium binding domain)
Signalling relations curated in SPIKE. Organism: Homo sapiens.

Interacts with: CFTR (Y2H) [PMID 17145710]; ATXN1 (IP) [PMID 16713569]